7,8-dihydroneopterin triphosphate biosynthesis in Escherichia coli (strain SE11)

Class: Cofactor biosynthesis

Sub-pathway: 7,8-dihydroneopterin triphosphate from GTP
Step 1 of 1: GTP cyclohydrolase 1, gene folE (ECSE_2420), UniProt B6I8K3, EC 3.5.4.16
  GTP + H2O = 7,8-dihydroneopterin 3'-triphosphate + formate + H(+) [RHEA:17473]
  Evidence for the pathway: by sequence model
